S,S'-1,4-phenylenebis(1,2-ethanediyl)bisisoselenourea
Homo sapiens, Comparative Toxicogenomics Database, MeSH C530804

S,S'-1,4-phenylenebis(1,2-ethanediyl)bisisoselenourea results in increased expression of protein:
- CDKN1A, CDKN1B, TP53 (PMID 19497413)

Interactions in context:
- S,S'-1,4-phenylenebis(1,2-ethanediyl)bisisoselenourea results in increased expression of and results in increased activity of NOS2 protein (PMID 19497413)
